MNXR199831: reaction in the MetaNetX namespace

Reaction: UDP (MNXM1102128) + 3-N-methylgalacamine (MNXM1559735) + H(+) (MNXM1) = UDP-alpha-D-galactose (MNXM1104754) + hyosamine (MNXM1559738)
Mass and charge balanced.
Compounds:
- UDP (MNXM1102128; chebi:58223), C9H11N2O12P2, charge -3, SMILES O=C1C=CN([C@@H]2O[C@H](COP(=O)([O-])OP(=O)([O-])[O-])[C@@H](O)[C@H]2O)C(=O)N1
- 3-N-methylgalacamine (MNXM1559735; metacycM:CPD-25586), C13H28N2O8, charge 2, SMILES C[NH2+][C@H]1C[C@@H]([NH3+])[C@H](O)[C@@H](O[C@@H]2O[C@H](CO)[C@H](O)[C@H](O)[C@H]2O)[C@@H]1O
- H(+) (MNXM1; mnx:PROTON), H, charge 1, SMILES [H+]
- UDP-alpha-D-galactose (MNXM1104754; chebi:66914), C15H22N2O17P2, charge -2, SMILES O=C1C=CN([C@@H]2O[C@H](COP(=O)([O-])OP(=O)([O-])O[C@H]3O[C@H](CO)[C@H](O)[C@H](O)[C@H]3O)[C@@H](O)[C@H]2O)C(=O)N1
- hyosamine (MNXM1559738; metacycM:CPD-25589), C7H18N2O3, charge 2, SMILES C[NH2+][C@H]1C[C@@H]([NH3+])[C@H](O)[C@@H](O)[C@@H]1O
EC numbers: 2.4.1

The same reaction in each source database:
- MetaCyc RXN-23143: UDP-alpha-D-galactose + hyosamine => 3-N-methylgalacamine + UDP + H+
